Caption: The mevalonate pathway is important in the synthesis of cholesterol, and of farnesyl pyrophosphate (FPP) and geranylgeranyl pyrophosphate (GGPP), which provide the farnesyl and geranylgeranyl groups, respectively, for protein prenylation. Reproduced from Shipman et al. [].
Paper: The impact of menopause on bone, zoledronic acid, and implications for breast cancer growth and metastasis. P. Hadji, et al. Ann Oncol. 2012 Nov;23(11):2782-2790. PMC3477882, F1
Pathway figure: The mevalonate pathway is important in the synthesis of cholesterol, and of farnesyl pyrophosphate (FPP) and geranylgeranyl pyrophosphate (GGPP), which provide the farnesyl and geranylgeranyl groups, respectively, for protein prenylation
